Regulon: T-box(Leu) regulon
Species: Clostridium leptum DSM 753
Database: RegPrecise 3
Biological process: Amino acid metabolism
Effector: Leu-tRNA
Regulator family: RF00230
Regulog: T-box(Leu) - Clostridiaceae
Regulator type: RNA regulatory element
Size: 1 genes in 1 operons
Method: comparative genomics reconstruction; positions are relative to the first gene's start codon

Regulated operons:
Operon leuA1
  Element: TAAATACGATGAAGA... at -281 (score 110.2)
  leuA1 (CLOLEP_01755): 2-isopropylmalate synthase (EC 2.3.3.13)
